Che pathways in Myxococcus xanthus
Chemosensory Signaling Systems That Control Bacterial Survival. Kuang He, et al. Trends Microbiol. ;22(7):389-398. PMC4273944, F2

Che pathways in Myxococcus xanthus. (A) The Dif signal transduction pathway. The Dif system lacks homologs of CheB and CheR. The CheY homolog DifD serves as a phosphate sink to the CheA homolog DifE, which is proposed to have unidentified downstream partners that control exopolysaccharide production. A CheC homolog DifG functions as a phosphatase of DifD. (B) The Che3 signal transduction pathway. The Che3 system controlling developmental gene expression during fruiting body formation involves two gene clusters, che3 and crdS. CheA3 negatively regulates the CrdS-CrdA TCS by functioning as a phosphatase to the response regulator CrdA. As part of the che3 and crdS gene clusters, uncharacterized peptidylglycan-binding protein CrdB and penicillin-binding protein Pbp1A may provide additional inputs into the Che3 pathway.
